# serine/threonine-protein phosphatase with EF-hands
KEGG ortholog K13807
Symbol: PPEF, PPP7C
EC: 3.1.3.16

## Pathways
Phototransduction - fly (map04745)

## Functional classification
KEGG Orthology (KO) > Brite Hierarchies > Protein families: metabolism > Protein phosphatases and associated proteins
Enzymes > 3. Hydrolases > 3.1  Acting on ester bonds > 3.1.3  Phosphoric-monoester hydrolases > 3.1.3.16  protein-serine/threonine phosphatase
Protein phosphatases and associated proteins > Protein serine/threonine phosphatases > Phosphoprotein phosphatases (PPPs) > PPEF/PP7 protein phosphatases

## Genes in model organisms
Homo sapiens (human): PPEF2, PPEF1
Mus musculus (house mouse): Ppef2, Ppef1
Drosophila melanogaster (fruit fly): rdgC
Caenorhabditis elegans (nematode): pef-1
Rattus norvegicus (rat): Ppef2, Ppef1
Danio rerio (zebrafish): ppef2a, ppef1

## Cross-references
GO: 0004722

## References
Steele FR et al. Drosophila retinal degeneration C (rdgC) encodes a novel serine/threonine protein phosphatase. Cell 69:669-76 (1992) PMID:1316807
